Relations between molecules in a Homo sapiens pathway from HumanCyc.
These relations were computed from reaction records, so a cited paper may support only one of the underlying steps.

PDXK catalyses a step that precedes the step catalysed by PNPO [PMID 6380540, 10987144, 12824491, 15182361, 15249053].
Each of pyridoxine, pyridoxal is consumed under control of PDXK [PMID 10987144, 15249053].
pyridoxaminium(1+) is consumed under control of PDXK [PMID 10987144].
pyridoxamine 5'-phosphate(1-) is consumed under control of PNPO [PMID 6380540, 12824491].
pyridoxine 5'-phosphate(2-) is consumed under control of PNPO [PMID 6380540, 12824491, 15182361].
pyridoxine is used to produce pyridoxine 5'-phosphate(2-).
pyridoxal is used to produce pyridoxal 5'-phosphate(2-) [PMID 10987144, 15249053].
pyridoxaminium(1+) is used to produce pyridoxamine 5'-phosphate(1-).
pyridoxamine 5'-phosphate(1-) is used to produce ammonium, hydrogen peroxide, pyridoxal 5'-phosphate(2-) [PMID 6380540].
pyridoxine 5'-phosphate(2-) is used to produce hydrogen peroxide [PMID 6380540, 15182361]; pyridoxal 5'-phosphate(2-) [PMID 1483038, 6380540, 15182361].
PDXK controls production of pyridoxamine 5'-phosphate(1-), pyridoxine 5'-phosphate(2-) [PMID 10987144]; pyridoxal 5'-phosphate(2-) [PMID 10987144, 15249053].
PNPO controls production of ammonium, hydrogen peroxide, pyridoxal 5'-phosphate(2-) [PMID 6380540, 12824491, 15182361].

Genes (2): PDXK, PNPO
Small molecules (8): ammonium; hydrogen peroxide; pyridoxal; pyridoxal 5'-phosphate(2-); pyridoxamine 5'-phosphate(1-); pyridoxaminium(1+); pyridoxine; pyridoxine 5'-phosphate(2-)

Pathway: pyridoxal 5'-phosphate salvage